Pathway figure: T-cell activation pathway regulating six key activation genes
Paper: Spaceflight and simulated microgravity cause a significant reduction of key gene expression in early T-cell activation. Emily M. Martinez, et al. Am J Physiol Regul Integr Comp Physiol. 2015 Mar 15;308(6):R480-R488. PMC4360066, Fig. 6
Candidate Homo sapiens genes, from OCR of the figure and alias matching: CD28, SLAMF1, FYN, DOK2, DOK1, STAT1, BCL10, NFKB1, TAGAP, IFNG

Caption: T-cell activation pathway regulating six key activation genes. Hypothesized T-cell activation pathway, curated from the literature, involving six key early activation genes (Il2, Il2rα, Ifnγ, Tagap, Iigp1, and Slamf1) (, , , , , , , , , ). Pathway shows the interactions between signaling pathways regulating transcription of the six key genes investigated. Red discs represent receptors. Orange, yellow, green and light blue discs represent kinases, adaptor proteins, inhibitors and transcription factors, respectively. Dark blue and purple discs represent GTPases and GTPase-activating proteins.
